Coenzyme A biosynthesis in Anaeromyxobacter sp. (strain K)

Class: Cofactor biosynthesis

Sub-pathway: CoA from (R)-pantothenate
Step 1 of 5: Type III pantothenate kinase, gene coaX (AnaeK_1477), UniProt B4UJZ9, EC 2.7.1.33
  (R)-pantothenate + ATP = (R)-4'-phosphopantothenate + ADP + H(+) [RHEA:16373]
  Cofactors: NH4(+), K(+)
  Location: Cytoplasm
  Function: Catalyzes the phosphorylation of pantothenate (Pan), the first step in CoA biosynthesis.
  Evidence for the pathway: by sequence model
Step 4 of 5: Phosphopantetheine adenylyltransferase, gene coaD (AnaeK_2115), UniProt B4UCU5, EC 2.7.7.3
  (R)-4'-phosphopantetheine + ATP + H(+) = 3'-dephospho-CoA + diphosphate [RHEA:19801]
  Cofactors: Mg(2+)
  Location: Cytoplasm
  Evidence for the pathway: by sequence model
